MNXR195066: 2'-acyl-2-O-sulfo-trehalose (hydroxy)phthioceranyltransferase

Reaction: hexadecanoyl-CoA (MNXM1106160) + 2-O-sulfo-2'-O-hexadecanoyl-alpha,alpha-trehalose (MNXM82193) = Trehalose 2-sulfate-2'',3''-dipalmitate (MNXM1137377) + CoA (MNXM727276)
Not balanced or not checked.
Compounds:
- hexadecanoyl-CoA (MNXM1106160; chebi:57379), C37H62N7O17P3S, charge -4, SMILES CCCCCCCCCCCCCCCC(=O)SCCNC(=O)CCNC(=O)[C@H](O)C(C)(C)COP(=O)([O-])OP(=O)([O-])OC[C@H]1O[C@@H](N2C=NC3=C2N=CN=C3N)[C@H](O)[C@@H]1OP(=O)([O-])[O-]
- 2-O-sulfo-2'-O-hexadecanoyl-alpha,alpha-trehalose (MNXM82193; chebi:60092), C28H51O15S, charge -1, SMILES CCCCCCCCCCCCCCCC(=O)O[C@H]1[C@@H](O[C@H]2O[C@H](CO)[C@@H](O)[C@H](O)[C@H]2OS(=O)(=O)[O-])O[C@H](CO)[C@@H](O)[C@@H]1O
- Trehalose 2-sulfate-2'',3''-dipalmitate (MNXM1137377; sabiorkM:31826)
- CoA (MNXM727276; chebi:57287), C21H32N7O16P3S, charge -4, SMILES CC(C)(COP(=O)([O-])OP(=O)([O-])OC[C@H]1O[C@@H](N2C=NC3=C2N=CN=C3N)[C@H](O)[C@@H]1OP(=O)([O-])[O-])[C@@H](O)C(=O)NCCC(=O)NCCS
EC numbers: 2.3.1.283 (2'-acyl-2-O-sulfo-trehalose (hydroxy)phthioceranyltransferase)

The same reaction in each source database:
- SABIO-RK 15667: Palmitoyl-CoA + Trehalose 2-sulfate-2''-palmitate = Coenzyme A + Trehalose 2-sulfate-2'',3''-dipalmitate
